Relations of Homo sapiens UBALD1 in Comparative Toxicogenomics Database, through Pathway Commons

UBALD1 is affected by Lactic Acid [PMID 30851411]; N(alpha)-methyl-L-tryptophan [PMID 31054353]; Resveratrol [PMID 23557933]; acrolein [PMID 32699268]; aflatoxin B1 [PMID 30157460]; all-trans-retinoic acid [PMID 33167477]; alpha-pinene [PMID 32699268]; aristolochic acid A [PMID 33212167]; bisphenol A [PMID 33670352, 34947998]; cadmium atom [PMID 35301059]; cyclosporin A [PMID 20106945, 25562108]; dicrotophos [PMID 28302478]; ethanol [PMID 29432896]; ozone [PMID 32699268]; sodium arsenite [PMID 29361514, 34032870]; urethane [PMID 28818685]; volatile organic compound [PMID 32699268].